Organism: Schizosaccharomyces pombe
Source: Gene Ontology annotations (PomBase)

Targets (1):
- tea1 (SPCC1223.06), cell end marker Tea1: target of protein serine/threonine kinase activity, mutant phenotype, PMID 26525038

Protein: cki3
Regulator gene: SPAC1805.05, serine/threonine protein kinase (CK1 family) Cki3
